Complex: TNFR1 signaling complex, TNF-induced
Species: Homo sapiens
Database: CORUM
Description: TBK1 and IKKepsilon play an important role in in preventing TNF-induced cell death. The activity of the LUBAC complex enables TBK1 and IKKepsilon recruitment to and activation at the TNF receptor 1 signalling complex. The abundancy of c-IAP2 in this complex is lower than that of c-IAP1.
Functions: tumor necrosis factor receptor superfamily complex; tumor necrosis factor receptor activity; protein ubiquitination; tumor necrosis factor-mediated signaling pathway; response to tumor necrosis factor; regulation of programmed cell death; negative regulation of programmed cell death; regulation of inflammatory response
Cell line: A549 cells, stimulated with TNF
Purification: anti tag coimmunoprecipitation
Reference: PMID 30420664

Subunits (24):
- BIRC2 (baculoviral IAP repeat containing 2): Baculoviral IAP repeat-containing protein 2
- BIRC3 (baculoviral IAP repeat containing 3): Baculoviral IAP repeat-containing protein 3
- CHUK (component of inhibitor of nuclear factor kappa B kinase complex): Inhibitor of nuclear factor kappa-B kinase subunit alpha
- CYLD (CYLD lysine 63 deubiquitinase): Ubiquitin carboxyl-terminal hydrolase CYLD
- HTRA2 (HtrA serine peptidase 2): Serine protease HTRA2, mitochondrial
- IKBKB (inhibitor of nuclear factor kappa B kinase subunit beta): Inhibitor of nuclear factor kappa-B kinase subunit beta
- IKBKE (inhibitor of nuclear factor kappa B kinase subunit epsilon): Inhibitor of nuclear factor kappa-B kinase subunit epsilon
- IKBKG (inhibitor of nuclear factor kappa B kinase regulatory subunit gamma): NF-kappa-B essential modulator
- MAP3K7 (mitogen-activated protein kinase kinase kinase 7): Mitogen-activated protein kinase kinase kinase 7
- RBCK1 (RANBP2-type and C3HC4-type zinc finger containing 1): RanBP-type and C3HC4-type zinc finger-containing protein 1
- RIPK1 (receptor interacting serine/threonine kinase 1): Receptor-interacting serine/threonine-protein kinase 1
- RNF31 (ring finger protein 31): E3 ubiquitin-protein ligase RNF31
- SHARPIN (SHANK associated RH domain interactor): Sharpin
- SPATA2 (spermatogenesis associated 2): Spermatogenesis-associated protein 2
- TAB2 (TGF-beta activated kinase 1 (MAP3K7) binding protein 2): TGF-beta-activated kinase 1 and MAP3K7-binding protein 2
- TANK (TRAF family member associated NFKB activator): TRAF family member-associated NF-kappa-B activator
- TBK1 (TANK binding kinase 1): Serine/threonine-protein kinase TBK1
- TNF (tumor necrosis factor): Tumor necrosis factor
- TNFAIP3 (TNF alpha induced protein 3): Tumor necrosis factor alpha-induced protein 3
- TNFRSF1A (TNF receptor superfamily member 1A): Tumor necrosis factor receptor superfamily member 1A
- TNIP1 (TNFAIP3 interacting protein 1): TNFAIP3-interacting protein 1
- TNIP2 (TNFAIP3 interacting protein 2): TNFAIP3-interacting protein 2
- TRADD (TNFRSF1A associated via death domain): Tumor necrosis factor receptor type 1-associated DEATH domain protein
- TRAF2 (TNF receptor associated factor 2): TNF receptor-associated factor 2
